Organism: Micrococcineae
Source: RegPrecise 3
Regulator type: Transcription factor
Regulation mode: repressor
Genomes: Brevibacterium linens BL2 (7 genes); Renibacterium salmoninarum ATCC 33209 (4 genes); Arthrobacter aurescens TC1 (4 genes); Arthrobacter sp. FB24 (4 genes); Janibacter sp. HTCC2649 (6 genes); Kocuria rhizophila DC2201 (6 genes); Brachybacterium faecium DSM 4810 (3 genes); Arthrobacter chlorophenolicus A6 (4 genes); Beutenbergia cavernae DSM 12333 (6 genes)
Most common sites: CATCTCAGATATTGAGACG, CGTCTCAATATCTGAGATG, AGTCCCATTCTGCGAGACG, CATCTCGCCCACTGAGACG, CGTCTCAGTGGGCGAGATG, TGTCTCAAGATGTGAGACG

Regulated gene orthologs, most conserved first:
- ltbR (Leucine and tryptophan biosynthesis transcriptional regulator LtbR, IclR family): 9 of 9 genomes (BlinB01001039, RSal33209_1791, AAur_2487, Arth_2520, JNB_19473, KRH_10310, Bfae_18570, Achl_2257, Bcav_1572)
- leuC (3-isopropylmalate dehydratase large subunit (EC 4.2.1.33)): 9 of 9 genomes (BlinB01001040, RSal33209_1790, AAur_2486, Arth_2519, JNB_19478, KRH_10320, Bfae_18560, Achl_2256, Bcav_1573)
- leuD (3-isopropylmalate dehydratase small subunit (EC 4.2.1.33)): 9 of 9 genomes (BlinB01001041, RSal33209_1789, AAur_2485, Arth_2518, JNB_19483, KRH_10330, Bfae_18550, Achl_2255, Bcav_1574)
- ilvB (Acetolactate synthase large subunit (EC 2.2.1.6)): 4 of 9 genomes (BlinB01001178, JNB_19268, KRH_10210, Bcav_1408)
- ilvN (Acetolactate synthase small subunit (EC 2.2.1.6)): 4 of 9 genomes (BlinB01001176, JNB_19273, KRH_10220, Bcav_1409)
- ilvC (Ketol-acid reductoisomerase (EC 1.1.1.86)): 4 of 9 genomes (BlinB01001175, JNB_19278, KRH_10230, Bcav_1410)
- PF00324 (Predicted amino acid permease): 4 of 9 genomes (RSal33209_0843, AAur_3061, Arth_3085, Achl_2785)

Regulog: LtbR - Micrococcineae
Biological process: Leucine biosynthesis
Regulator family: IclR
